Regulon: perR regulon
Organism: Bacillus subtilis subsp. subtilis str. 168
Source: Abasy Atlas
Regulator gene: BSU08730, transcriptional regulator (Fur family)

Activated targets (5):
- srfAA (BSU03480), surfactin synthase subunit 1: weak evidence
- srfAC (BSU03510), surfactin synthase subunit 3: weak evidence
- srfAB (BSU03490), surfactin synthase subunit 2: weak evidence
- srfAD (BSU03520), surfactin synthase thioesterase subunit: weak evidence
- comS (BSU03500), competence protein S: weak evidence

Repressed targets (19):
- spxA (BSU11500), regulatory protein spx: weak evidence
- perR (BSU08730), peroxide operon regulator: weak evidence
- ymaB (BSU17400), hypothetical protein: weak evidence
- yjbC (BSU11490), acetyltransferase YjbC: weak evidence
- nrdE (BSU17380), ribonucleoside-diphosphate reductase subunit alpha: weak evidence
- nrdF (BSU17390), ribonucleoside-diphosphate reductase subunit beta: weak evidence
- nrdI (BSU17370), ribonucleotide reductase stimulatory protein NrdI: weak evidence
- mrgA (BSU32990), metalloregulation DNA-binding stress protein: weak evidence
- ahpF (BSU40100), NADH dehydrogenase: weak evidence
- ahpC (BSU40090), alkyl hydroperoxide reductase subunit C: weak evidence
- katA (BSU08820), vegetative catalase: weak evidence
- zosA (BSU13850), zinc-transporting ATPase: weak evidence
- fur (BSU23520), ferric uptake regulation protein: weak evidence
- hemL (BSU28120), glutamate-1-semialdehyde 2,1-aminomutase: weak evidence
- hemB (BSU28130), delta-aminolevulinic acid dehydratase: weak evidence
- hemC (BSU28150), porphobilinogen deaminase: weak evidence
- hemA (BSU28170), glutamyl-tRNA reductase: weak evidence
- hemD (BSU28140), hypothetical protein: weak evidence
- hemX (BSU28160), protein HemX: weak evidence
